A drug

[Properties]
  Formula: C19H25ClN2O2. C4H4O4
  Exact mass: 464.1714
  Mol weight: 464.94

[Efficacy]
  Antimigraine, Serotonin 5-HT3 receptor antagonist

Name of this drug: Zatosetron maleate (USAN)
KEGG drug D06358
